Disease: Retinal arterial tortuosity
KEGG disease H02880
Category: Congenital malformation

Retinal arterial tortuosity (RATOR) is a rare autosomal dominant disorder characterized by tortuosity of the second and higher order retinal arterioles. It may be asymptomatic but may cause visual loss with recurrent retinal hemorrhages. It has been reported that RATOR is associated with mutations in the COL4A1 gene, which encodes a component of type IV collagen.

Genes
COL4A1 (collagen type IV alpha 1 chain)

Pathways
Integrin signaling (hsa04518)

Networks
Integrin signaling (nt06548)

Classification
Human diseases in ICD-11 classification > 20 Developmental anomalies > Structural developmental anomalies primarily affecting one body system > Structural developmental anomalies of the eye, eyelid or lacrimal apparatus > LA13  Structural developmental anomalies of the posterior segment of eye
Pathway-based classification of diseases > Cellular processes > nt06548  Integrin signaling

Cross-references
ICD-11: LA13.3
OMIM: 180000

References
Sutter FK and Helbig H. Familial retinal arteriolar tortuosity: a review. Surv Ophthalmol 48:245-55 (2003) doi:10.1016/s0039-6257(03)00029-8
Zenteno JC et al. Next generation sequencing uncovers a missense mutation in COL4A1 as the cause of familial retinal arteriolar tortuosity. Graefes Arch Clin Exp Ophthalmol 252:1789-94 (2014) doi:10.1007/s00417-014-2800-6
Saraf SS et al. Familial retinal arteriolar tortuosity and quantification of vascular tortuosity using swept-source optical coherence tomography angiography. Am J Ophthalmol Case Rep 14:74-78 (2019) doi:10.1016/j.ajoc.2019.03.001
